Heme A synthase (gene CTAA, UniProt Q2GHG8, HMDBP14067); also called HAS, Cytochrome aa3-controlling protein

Organism: Ehrlichia chaffeensis str. Arkansas
EC: 1.17.99.9
Specific function: Catalyzes the oxidation of the C8 methyl side group on heme O porphyrin ring into a formyl group.
Domains: COX15-CtaA (PF02628)

Pathways
Biosynthesis of cofactors (map01240); Biosynthesis of secondary metabolites (map01110); heme A biosynthesis; Oxidative phosphorylation (map00190); Porphyrin and chlorophyll metabolism (map00860); Two-component system (map02020)

Gene Ontology
Biological process: heme a biosynthetic process
Cellular component: plasma membrane; integral to membrane
Molecular function: oxidoreductase activity, acting on the CH-CH group of donors

References
PMID 16482227